# intron-binding protein aquarius
KEGG ortholog K12874
Symbol: AQR

## Pathways
- Spliceosome (map03040)

## Functional classification
- KEGG Orthology (KO) > Brite Hierarchies > Protein families: genetic information processing > Spliceosome
- Spliceosome > Complex B > Other components > Prp19-related factors
- Spliceosome > Complex C > Other components > Prp19-related factors

## Genes in model organisms
- Homo sapiens (human): AQR
- Mus musculus (house mouse): Aqr
- Drosophila melanogaster (fruit fly): CG31368
- Caenorhabditis elegans (nematode): emb-4
- Arabidopsis thaliana (thale cress): EMB2765
- Rattus norvegicus (rat): Aqr
- Danio rerio (zebrafish): aqr
- Schizosaccharomyces pombe (fission yeast): cwf11
- Oryza sativa japonica (Japanese rice): 4332999

## References
- Hirose T et al. A spliceosomal intron binding protein, IBP160, links position-dependent assembly of intron-encoded box C/D snoRNP to pre-mRNA splicing. Mol Cell 23:673-84 (2006) doi:10.1016/j.molcel.2006.07.011
